MNXR169753: reaction in the MetaNetX namespace

Reaction: PMF (MNXM01) [side 1] + (2E)-hexadecenoyl-CoA (MNXM1104633) [side 1] + diphosphate (MNXM11) [side 1] + AMP (MNXM728294) [side 1] = PMF (MNXM01) [side 2] + (E)-hexadec-2-enoate (MNXM31465) [side 2] + ATP (MNXM3) [side 1] + CoA (MNXM727276) [side 1]
Mass and charge balanced. Transport between compartments.
Compounds:
- PMF (MNXM01; mnx:PMF), H, charge 1, SMILES [H+]
- (2E)-hexadecenoyl-CoA (MNXM1104633; chebi:61526), C37H60N7O17P3S, charge -4, SMILES CCCCCCCCCCCCC/C=C/C(=O)SCCNC(=O)CCNC(=O)[C@H](O)C(C)(C)COP(=O)([O-])OP(=O)([O-])OC[C@H]1O[C@@H](N2C=NC3=C2N=CN=C3N)[C@H](O)[C@@H]1OP(=O)([O-])[O-]
- diphosphate (MNXM11; chebi:33019), HO7P2, charge -3, SMILES [H]OP(=O)([O-])OP(=O)([O-])[O-]
- AMP (MNXM728294; chebi:456215), C10H12N5O7P, charge -2, SMILES NC1=NC=NC2=C1N=CN2[C@@H]1O[C@H](COP(=O)([O-])[O-])[C@@H](O)[C@H]1O
- (E)-hexadec-2-enoate (MNXM31465; chebi:72745), C16H29O2, charge -1, SMILES CCCCCCCCCCCCC/C=C/C(=O)[O-]
- ATP (MNXM3; chebi:30616), C10H12N5O13P3, charge -4, SMILES NC1=NC=NC2=C1N=CN2[C@@H]1O[C@H](COP(=O)([O-])OP(=O)([O-])OP(=O)([O-])[O-])[C@@H](O)[C@H]1O
- CoA (MNXM727276; chebi:57287), C21H32N7O16P3S, charge -4, SMILES CC(C)(COP(=O)([O-])OP(=O)([O-])OC[C@H]1O[C@@H](N2C=NC3=C2N=CN=C3N)[C@H](O)[C@@H]1OP(=O)([O-])[O-])[C@@H](O)C(=O)NCCC(=O)NCCS

The same reaction in each source database:
- Rhea 51856: (E)-hexadec-2-enoate(out) + ATP(in) + CoA(in) + H(+)(out) = (2E)-hexadecenoyl-CoA(in) + AMP(in) + diphosphate(in) + H(+)(in)
